Pathway: dTTP biosynthesis
Organism: Escherichia coli O157:H7

Class: Pyrimidine metabolism

Member: Thymidylate synthase, gene thyA (Z4144), UniProt P0A886, EC 2.1.1.45
  dUMP + (6R)-5,10-methylene-5,6,7,8-tetrahydrofolate = 7,8-dihydrofolate + dTMP [RHEA:12104]
  Location: Cytoplasm
  Evidence for the pathway: by sequence model
